Complex: Rap1 complex
Species: Homo sapiens
Database: CORUM
Description: TIN2 was found to bind TRF1 and TRF2 simultaneously, showing that TIN2 can link these telomeric proteins. This connection appeared to stabilize TRF2 on the telomeres as the treatment of cells with TIN2 small interfering RNA resulted in a decreased presence of TRF2 and hRap1 at chromosome ends. Only 5-10% of the endogenous TRF1 could be recovered in association with the hRap1 complex.
Functions: DNA binding; nucleus; chromosome organization
Purification: anti tag coimmunoprecipitation
Reference: PMID 15316005

Subunits (7):
- POT1 (protection of telomeres 1): Protection of telomeres protein 1
- TERF1 (telomeric repeat binding factor 1): Telomeric repeat-binding factor 1
- TERF2IP (TERF2 interacting protein): Telomeric repeat-binding factor 2-interacting protein 1
- TERF2 (telomeric repeat binding factor 2): Telomeric repeat-binding factor 2
- RAD50 (RAD50 double strand break repair protein): DNA repair protein RAD50
- ACD (ACD shelterin complex subunit and telomerase recruitment factor): Adrenocortical dysplasia protein homolog
- TINF2 (TERF1 interacting nuclear factor 2): TERF1-interacting nuclear factor 2
